MNXR148363: 1,4-beta-D-glucan glucohydrolase

Reaction: D-glucose (MNXM1364061) + D-cellotriose (MNXM5664) = D-cellotetraose (MNXM1371942) + H2O (WATER)
Mass and charge balanced.
Compounds:
- D-glucose (MNXM1364061; chebi:4167), C6H12O6, charge 0, SMILES OC[C@H]1OC(O)[C@H](O)[C@@H](O)[C@@H]1O
- D-cellotriose (MNXM5664; chebi:3528), C18H32O16, charge 0, SMILES OC[C@H]1O[C@@H](O[C@H]2[C@H](O)[C@@H](O)[C@H](O[C@H]3[C@H](O)[C@@H](O)C(O)O[C@@H]3CO)O[C@@H]2CO)[C@H](O)[C@@H](O)[C@@H]1O
- D-cellotetraose (MNXM1371942; chebi:62974), C24H42O21, charge 0, SMILES OC[C@H]1O[C@@H](O[C@H]2[C@H](O)[C@@H](O)[C@H](O[C@H]3[C@H](O)[C@@H](O)[C@H](O[C@H]4[C@H](O)[C@@H](O)C(O)O[C@@H]4CO)O[C@@H]3CO)O[C@@H]2CO)[C@H](O)[C@@H](O)[C@@H]1O
- H2O (WATER; mnx:WATER), H2O, charge 0, SMILES [H]O[H]
EC numbers: 3.2.1.74 (glucan 1,4-beta-glucosidase)

The same reaction in each source database:
- KEGG R03801 (1,4-beta-D-glucan glucohydrolase): Cellotetraose + H2O <=> Cellotriose + D-Glucose
- KEGG R06106: Cellotetraose + H2O <=> Cellotriose + D-Glucose
- ModelSEED rxn02695 (1,4-beta-D-Glucan glucohydrolase; R03801): H2O + Cellotetraose = D-Glucose + Cellotriose
